Possible Homo sapiens genes, matched automatically to the figure's text: KEAP1, FOS, JUN, SOD2, NQO1, PRX

Caption: ROS-dependent transduction signaling. ROS are important modulators of intracellular transduction signaling. Through a protein redox-sensor process, ROS can activate the MAPK pathway comprising MEK, ERK, p38 MAPK activities that, in turn, promote nuclear translocation of transcriptional factors including Jun, Fos, NRF2, NF-κB. These factors contribute to regulate several genes involved in antioxidant defenses (p53, NQO1, GSTs, SOD2, Ap-1, p53 and Prx I).
Paper: Oxidative Stress and ROS-Mediated Signaling in Leukemia: Novel Promising Perspectives to Eradicate Chemoresistant Cells in Myeloid Leukemia. Silvia Trombetti, et al. Int J Mol Sci. 2021 Mar;22(5):2470. PMC7957553, Figure 3
Pathway figure: ROS-dependent transduction signaling
